Curated chemical-gene interactions, Comparative Toxicogenomics Database
Organism: Macaca fascicularis

Effects on cell and tissue processes:
- [Moxifloxacin inhibits the reaction [[Sodium Lactate co-treated with Pyruvates] results in increased gluconeogenesis]] which results in decreased abundance of the compound, in Hepatocytes, Cells, Cultured (PMID 32004540)

Compound: Glucose-6-Phosphate (MeSH D019298)
